MNXR120935: reaction in the MetaNetX namespace

Reaction: 12-ethyl-71,71-dihydroxy-8-isobutylbacteriochlorophyllide c = 12-ethyl-71-hydroxy-8-isobutylbacteriochlorophyllide c + H2O
Not balanced or not checked.
Compounds:
- 12-ethyl-71,71-dihydroxy-8-isobutylbacteriochlorophyllide c (MNXM1096777; metacycM:CPD-19768), C37H40MgN4O6, charge -2, SMILES CCC1=C2C(=O)[CH-]C3=C2N2C1=CC1=N4C(=CC5=C(C(C)O)C(C)=C6C(C)=C7[C@@H](C)[C@H](CCC(=O)[O-])C3=N7~[Mg]2~4N56)C(C(O)O)=C1CC(C)C
- 12-ethyl-71-hydroxy-8-isobutylbacteriochlorophyllide c (MNXM163640; metacycM:CPD-18876), C37H40MgN4O5, charge -2, SMILES CCC1=C2C(=O)[CH-]C3=C2N2C1=CC1=N4C(=CC5=C(C(C)O)C(C)=C6C(C)=C7[C@@H](C)[C@H](CCC(=O)[O-])C3=N7~[Mg]2~4N56)C(CO)=C1CC(C)C
- H2O (WATER; mnx:WATER), H2O, charge 0, SMILES [H]O[H]

The same reaction in each source database:
- MetaCyc RXN-17463: 12-ethyl-71,71-dihydroxy-8-isobutylbacteriochlorophyllide c => 12-ethyl-8-isobutylbacteriochlorophyllide e + H2O
